Organism: Synechococcus sp. (strain WH7803)

Sub-pathway: S-adenosyl-L-methionine from L-methionine
Step 1 of 1: S-adenosylmethionine synthase, gene metK (SynWH7803_0513), UniProt A5GJ24, EC 2.5.1.6
  L-methionine + ATP + H2O = S-adenosyl-L-methionine + phosphate + diphosphate [RHEA:21080]
  Cofactors: Mg(2+), K(+)
  Location: Cytoplasm
  Function: Catalyzes the formation of S-adenosylmethionine (AdoMet) from methionine and ATP. The overall synthetic reaction is composed of two sequential steps, AdoMet formation and the subsequent tripolyphosphate hydrolysis which occurs prior to release of AdoMet from the enzyme.
  Evidence for the pathway: by sequence model

Pathway: S-adenosyl-L-methionine biosynthesis (amino-acid biosynthesis) in Synechococcus sp. (strain WH7803).
